RHEA:14977: carboxy-cis,cis-muconate cyclase

Enzyme classification: EC 5.5.1.5, carboxy-cis,cis-muconate cyclase
Equation: 3-carboxy-2,5-dihydro-5-oxofuran-2-acetate = 3-carboxy-cis,cis-muconate
Left side:
- 3-carboxy-2,5-dihydro-5-oxofuran-2-acetate [2-(carboxylatomethyl)-5-oxo-2,5-dihydrofuran-2-ide-3-carboxylate]: CHEBI:57976; formula C7H3O6, charge -3; SMILES O=C([O-])C[c-]1oc(=O)cc1C(=O)[O-]
Right side:
- 3-carboxy-cis,cis-muconate [3-carboxy-cis,cis-muconate(3−)]: CHEBI:57496; formula C7H3O6, charge -3; SMILES O=C([O-])/C=C\C(=C/C(=O)[O-])C(=O)[O-]
Reaction SMILES (left to right): O=C([O-])C[C-]1OC(=O)C=C1C(=O)[O-]>>O=C([O-])/C=C\C(=C/C(=O)[O-])C(=O)[O-]
Status: approved, chemically balanced.
Gene Ontology function: GO:0047768 carboxy-cis,cis-muconate cyclase activity
Cross-references: MetaCyc CARBOXY-CISCIS-MUCONATE-CYCLASE-RXN; KEGG R03308

Enzymes curated in Swiss-Prot (1 proteins, 1 organisms):
- Neurospora crassa (strain ATCC 24698 / 74-OR23-1A / CBS 708.71 / DSM 1257 / FGSC 987): NCU04071, Carboxy-cis,cis-muconate cyclase (P38677)

Literature: PMID:15301541, PMID:11937053
